Pathway figure: DAXX regulates immune homeostasis through chromatin-based and signaling-dependent mechanisms
Paper: DAXX in Metabolic, Aging, and Immune Regulation: Recent Insights. Jie Zhou, et al. Cells. 2026 Mar;15(5). PMC12984578, F5

Caption: DAXX regulates immune homeostasis through chromatin-based and signaling-dependent mechanisms. In innate immunity, DAXX associates with PML nuclear bodies to promote chromatinization and silencing of viral genomes and endogenous retroviruses, thereby limiting excessive interferon responses. In adaptive immunity, DAXX supports T cell survival following TCR activation and cooperates with Pax5 during early B cell differentiation. DAXX also contributes to immune tolerance by repressing pro-inflammatory gene expression, including IL-6, and modulates tumor immunity by inhibiting activation of the cGAS–STING pathway. Black arrows indicate the direction of the proposed pathway/relationship. Red T-bars denote inhibitory effects. Colored panels are used to group functional modules for clarity and have no quantitative meaning
